SNORD35B (Homo sapiens): relations recorded in Comparative Toxicogenomics Database

SNORD35B is affected by Lactic Acid [PMID 30851411]; cisplatin [PMID 27392435]; valproic acid [PMID 29154799]; versicolorin A [PMID 32106047].